Drug group: Hypoglycemic agent
KEGG drug group DG02044

Class:
- Antidiabetic agent

Members:
- Biguanide antidiabetic
- DG00112  Phenformin
- D08351  Phenformin (BAN)
- D08352  Phenformin hydrochloride
- DG00113  Metformin
- D04966  Metformin (USAN/INN)
- D00944  Metformin hydrochloride (JP19/USP)  <JP/US>
- DG00114  Buformin
- D00595  Buformin (USAN/INN)
- D02206  Buformin hydrochloride (JP19)
- D04103  Etoformin hydrochloride (USAN)
- Thiazolidinedione type PPAR agonist
- D00395  Troglitazone (JAN/USAN/INN)
- DG00116  Rosiglitazone
- D08491  Rosiglitazone (INN)
- D00596  Rosiglitazone maleate (JAN/USP)
- DG00117  Pioglitazone
- D08378  Pioglitazone (INN)
- D00945  Pioglitazone hydrochloride (JP19/USP)  <JP/US>
- D11923  Lobeglitazone (INN)
- DG03060  Leriglitazone
- D11603  Leriglitazone (USAN/INN)
- D11604  Leriglitazone hydrochloride (USAN)
- D03493  Ciglitazone (USAN/INN)
- D03653  Darglitazone sodium (USAN)
- D03941  Edaglitazone sodium (USAN)
- D03996  Englitazone sodium (USAN)
- D05150  Netoglitazone (USAN/INN)
- D05739  Rivoglitazone (USAN/INN)
- Sulfonylurea
- D00336  Glyburide (USP); Glibenclamide (JP19/INN)  <JP/US>
- D00271  Chlorpropamide (JP19/USP/INN)
- DG00115  Tolbutamide
- D00380  Tolbutamide (JAN/USP/INN)
- D06177  Tolbutamide sodium, sterile
- D02427  Glibornuride (USAN/INN)
- D00379  Tolazamide (JAN/USP/INN)
- D02425  Carbutamide (INN)
- D00335  Glipizide (USP/INN)  <US>
- D02430  Gliquidone (INN)
- D01599  Gliclazide (JP19/INN)  <JP>
- D07117  Metahexamide (INN)
- D07118  Glisoxepide (INN)
- D00593  Glimepiride (JP19/USP/INN)  <JP/US>
- D00219  Acetohexamide (JP19/USP/INN)
- D01799  Glyclopyramide (JAN/INN)
- D02426  Glycyclamide (INN)
- D02428  Glisentide (INN)
- D02429  Glisolamide (INN)
- D04322  Gliamilide (USAN/INN)
- D04354  Glyhexamide (USAN/INN)
- D04355  Glyoctamide (USAN/INN)
- D04356  Glyparamide (USAN)
- D06186  Tolpyrramide (USAN/INN)
- Glinide
- D00594  Repaglinide (JAN/USP/INN)  <JP/US>
- D01111  Nateglinide (JP19/USP/INN)  <JP/US>
- D01854  Mitiglinide calcium hydrate (JP19)  <JP>
- D11807  Imeglimin hydrochloride (JAN)  <JP>
- DPP-4 inhibitor
- DG00118  Sitagliptin
- D08516  Sitagliptin (USAN/INN)  <US>
- D06645  Sitagliptin phosphate (USAN); Sitagliptin phosphate hydrate (JP19)  <JP/US>
- D12294  Sitagliptin phosphate (JAN)  <JP>
- D13055  Sitagliptin hydrochloride  <US>
- D07080  Vildagliptin (JAN/USAN/INN)  <JP>
- DG00119  Saxagliptin
- D08996  Saxagliptin (USAN/INN)
- D09753  Saxagliptin hydrate (JAN)  <JP/US>
- D10262  Saxagliptin hydrochloride  <US>
- D06553  Alogliptin benzoate (JAN/USAN)  <JP/US>
- DG03274  Linagliptin
- D09566  Linagliptin (JAN/USAN/INN)  <JP/US>
- D12703  Linagliptin hydrate (JAN)  <JP>
- D10502  Gemigliptin (INN)
- D11023  Evogliptin (INN)
- DG01283  Teneligliptin
- D08616  Teneligliptin (INN)
- D09756  Teneligliptin hydrobromide hydrate (JAN)  <JP>
- D11968  Teneligliptin hydrobromide (JAN)
- DG01284  Trelagliptin
- D10178  Trelagliptin (USAN)
- D10179  Trelagliptin succinate (JAN/USAN)  <JP>
- D09780  Anagliptin (JAN/INN)  <JP>
- D10317  Omarigliptin (JAN/USAN/INN)  <JP>
- DG01281  Carmegliptin
- D08631  Carmegliptin (USAN/INN)
- D09326  Carmegliptin dihydrochloride (USAN)
- DG01282  Dutogliptin
- D09333  Dutogliptin (USAN)
- D09334  Dutogliptin tartrate (USAN)
- D06578  Denagliptin tosylate (USAN)
- D09625  Gosogliptin (USAN/INN)
- GLP-1 receptor agonist
- D04121  Exenatide (JAN/USAN/INN)  <US>
- D06404  Liraglutide (USAN/INN); Liraglutide (genetical recombination) (JAN)  <JP/US>
- D09729  Lixisenatide (JAN/USAN/INN)
- D08843  Albiglutide (USAN); Albiglutide (genetical recombination) (JAN)
- D09889  Dulaglutide (USAN/INN); Dulaglutide (genetical recombination) (JAN)  <JP/US>
- D10025  Semaglutide (USAN/INN); Semaglutide (genetical recombination) (JAN)  <JP/US>
- D11924  Beinaglutide (INN)
- D11360  Tirzepatide (JAN/USAN)  <JP/US>
- DG03125  Danuglipron
- D11910  Danuglipron (USAN)
- D11911  Danuglipron tromethamine (USAN)
- DG03257  Orforglipron
- D12536  Orforglipron (USAN)
- D12529  Orforglipron calcium (JAN/USAN)  <US>
- DG03281  Lotiglipron
- D12555  Lotiglipron (USAN)
- D12735  Lotiglipron tromethamine (USAN)
- DG03364  Naperiglipron
- D13181  Naperiglipron (USAN)
- D13182  Naperiglipron erbumine (USAN)
- DG03376  Aleniglipron
- D13248  Aleniglipron (USAN/INN)
- D13249  Aleniglipron L-alginine (USAN)
- D09723  Taspoglutide (USAN/INN)
- D10970  Pegapamodutide (USAN/INN)
- D12225  Mazdutide (USAN/INN)
- D12341  Vurolenatide (USAN/INN)
- D12861  Pemvidutide (USAN/INN)
- D12898  Survodutide (USAN/INN)
- D13216  Bofanglutide (USAN/INN)
- D13345  Elecoglipron (USAN/INN)
- alpha-Glucosidase inhibitor
- D00216  Acarbose (JAN/USAN/INN)  <JP/US>
- D00625  Miglitol (JP19/USAN/INN)  <JP/US>
- D01665  Voglibose (JP19/USAN/INN)  <JP>
- DG01280  Duvoglustat
- D09605  Duvoglustat (USAN/INN)
- D09606  Duvoglustat hydrochloride (USAN)
- D03342  Camiglibose (USAN)
- D09779  Emiglitate (JAN/INN)
- SGLT2 inhibitor
- DG00122  Dapagliflozin
- D08897  Dapagliflozin (JAN/USAN/INN)  <JP/US>
- D09763  Dapagliflozin propanediol (USAN); Dapagliflozin propylene glycolate hydrate (JP19)  <JP/US>
- D09592  Canagliflozin (USAN/INN); Canagliflozin hydrate (JAN)  <JP/US>
- D10459  Empagliflozin (JAN/USAN/INN)  <JP/US>
- DG02836  Ertugliflozin
- D10313  Ertugliflozin (USAN/INN)
- D11043  Ertugliflozin pidolate  <US>
- DG01248  Ipragliflozin
- D10196  Ipragliflozin (INN)
- D10200  Ipragliflozin L-proline (JAN)  <JP>
- D10669  Sotagliflozin (USAN/INN)  <US>
- D10195  Luseogliflozin hydrate (JAN)  <JP>
- D10865  Bexagliflozin (USAN)  <US>
- D13015  Enavogliflozin (INN)
- D09978  Tofogliflozin (USAN); Tofogliflozin hydrate (JAN)  <JP>
- D06641  Sergliflozin etabonate (USAN)
- D10055  Remogliflozin etabonate (USAN/INN)
- Pramlintide
- D05594  Pramlintide (USAN/INN)
- D05595  Pramlintide acetate (USAN)  <US>
- Combination of metformin and sulfonylurea
- D10265  Glipizide and metformin hydrochloride  <US>
- D10266  Glyburide and metformin hydrochloride  <US>
- D10244  Metformin hydrochloride and rosiglitazone maleate
- D09744  Pioglitazone hydrochloride and metformin hydrochloride (JP19)  <JP/US>
- D09848  Pioglitazone hydrochloride and glimepiride tablets (JP19)  <JP/US>
- Combination of metformin and DPP-4 inhibitor
- D10261  Metformin hydrochloride and sitagliptin phosphate  <US>
- D10743  Vildagliptin and metformin hydrochloride  <JP>
- D10263  Metformin hydrochloride and saxagliptin hydrochloride  <US>
- D10264  Linagliptin and metformin hydrochloride  <US>
- D10253  Alogliptin benzoate and metformin hydrochloride  <JP/US>
- D11109  Anagliptin and Metformin hydrochloride  <JP>
- D10159  Alogliptin benzoate and pioglitazone hydrochloride  <JP/US>
- D10500  Metformin hydrochloride and repaglinide
- Combination of metformin and SGLT2 inhibitor
- D10586  Dapagliflozin and metformin  <US>
- D10587  Canagliflozin and metformin  <US>
- D10752  Empagliflozin and metformin  <US>
- D11067  Ertugliflozin and metformin  <US>
- D10160  Mitiglinide calcium hydrate and voglibose  <JP>
- Combination of DPP-4 inhibitor and SGLT2 inhibitor
- D10588  Empagliflozin and linagliptin  <JP/US>
- D10826  Saxagliptin and dapagliflozin  <US>
- D11066  Ertugliflozin and sitagliptin  <US>
- D10897  Teneligliptin and canagliflozin  <JP>
- D11064  Sitagliptin and ipragliflozin  <JP>
- Combination of metformin, DPP-4 inhibitor and SGLT2 inhibitor
- D11711  Dapagliflozin, metformin and saxagliptin
- D11856  Empagliflozin, linagliptin and metformin hydrochloride  <US>
- D04403  Guar gum (NF)
- Benfluorex
- D07192  Benfluorex (INN/BAN)
- D07508  Benfluorex hydrochloride
